SynGO synapse annotation of Abr
Organism: Rattus norvegicus
Type: Gene Ontology causal activity model
Rationale: ABR was enriched in postsynaptic density fractions. ABR was localized in spines and dendrites.. Experimental description: Materials and Methods Animals. Male Sprague Dawley rats were used for experiments including dissociated hippocampal culture, immunoblot analysis, in vivo coimmunoprecipitation, and electron microscopy.
Gene products: Abr

Annotated activities:
1. activity of Abr [cell fractionation, confocal microscopy, direct assay, electron microscopy, immunodetection assay: PMID 20962234]
   occurs in: postsynaptic density, intracellular component (part of glutamatergic synapse (part of hippocampal formation)) [PMID 20962234]